An enzyme class
Reactions measured:
- ATP + Uridine <-> ADP + UMP
- ATP + Cytidine <-> ADP + CMP
- UTP + Cytidine <-> UDP + CMP
- GTP + Cytidine <-> GDP + CMP
- ITP + Cytidine <-> CMP + IDP
- UTP + Uridine <-> UDP + UMP
- GTP + Uridine <-> GDP + UMP
- ITP + Uridine <-> IDP + UMP
- dATP + Cytidine <-> CMP + dADP
- dATP + Uridine <-> UMP + dADP
- Uridine + dGTP <-> UMP + dGDP
- Cytidine + dGTP <-> CMP + dGDP
- Cytidine + dTTP <-> CMP + dTDP
- Uridine + dTTP <-> UMP + dTDP
- Uridine + dCTP <-> UMP + dCDP
- Uridine + dUTP <-> UMP + dUDP
- Cytidine + dCTP <-> CMP + dCDP
- Cytidine + dUTP <-> CMP + dUDP
- ATP + 5-Azacytidine <-> ADP + 5-Azacytidine 5'-monophosphate

EC 2.7.1.48, uridine kinase (SABIO-RK enzyme)
Other names: ATP:uridine 5'-phosphotransferase; pyrimidine ribonucleoside kinase; uridine-cytidine kinase; uridine kinase (phosphorylating); uridine phosphokinase
Class: Transferases > Transferring phosphorous-containing groups > Phosphotransferases with an alcohol group as acceptor